IL4R: innate immunity interactions
Curated in InnateDB. Organism: Homo sapiens.

Complex of 3 interactors (physical association). anti bait coimmunoprecipitation, kidney cell line, PMID 8266078
Complex of 3 interactors (physical association). protein cross-linking with a bifunctional reagent, fibroblast, PMID 8910586; x-ray crystallography, PMID 18243101
GATA3 interacts with IL4R (physical association). chromatin immunoprecipitation assay, T-helper 1 cell, peripheral blood, PMID 23232398
IL4 interacts with IL4R (physical association). protein cross-linking with a bifunctional reagent, umbilical vein endothelial cell line, PMID 8639787; saturation binding, T cell, T-lymphocyte cell line, PMID 2307934; protein cross-linking with a bifunctional reagent, kidney cell line, PMID 2278997; scintillation proximity assay, PMID 23597562; surface plasmon resonance array, fibroblast, PMID 16751391; x-ray crystallography, PMID 21889455
IL4R interacts with JAK2 (physical association). anti bait coimmunoprecipitation, monocyte, PMID 12223527; affinity chromatography technology, PMID 8609418
IL4R interacts with STAT5A (physical association; IL4R dna). chromatin immunoprecipitation assay, T cell, peripheral blood, PMID 18820682
IL4R interacts with STAT5B (physical association; IL4R dna). chromatin immunoprecipitation assay, T cell, peripheral blood, PMID 18820682
IL4R interacts with STAT6 (physical association). anti bait coimmunoprecipitation, B cell, Burkitt lymphoma cell line, PMID 21268015; affinity chromatography technology, PMID 8609418
IL4R physically interacts with CD40 (physical interaction). coimmunoprecipitation, myofibroblast cell, lung, PMID 12207328
IL4R physically interacts with JAK2 (physical interaction). coimmunoprecipitation, epithelial cell, colonic adenocarcinoma cell line, PMID 8609418
IL4R physically interacts with JAK3 (physical interaction). coimmunoprecipitation, myofibroblast cell, lung, PMID 12207328
JAK1 interacts with IL4R (physical association). pull down, B cell, plasmacytoma cell line, PMID 12133952; anti bait coimmunoprecipitation, monocyte, PMID 12223527; affinity chromatography technology, PMID 12242343
PTPN6 interacts with IL4R (physical association). anti bait coimmunoprecipitation, lymphocyte, Burkitt lymphoma cell line, PMID 9065461
TBX21 interacts with IL4R (physical association). chromatin immunoprecipitation assay, T-helper 1 cell, peripheral blood, PMID 23232398